MNXR174865: ATP phosphohydrolase (disaccharide-importing)

Reaction: H(+) [side 1] + ADP [side 1] + beta-D-glucosaminyl-(1->4)-beta-D-glucosamine-6-phosphate [side 1] + phosphate [side 1] = ATP [side 1] + beta-D-glucosaminyl-(1->4)-beta-D-glucosamine-6-phosphate [side 2] + H2O [side 1]
Mass and charge balanced. Transport between compartments.
Compounds:
- H(+) (MNXM1; mnx:PROTON), H, charge 1, SMILES [H+]
- ADP (MNXM40333; chebi:456216), C10H12N5O10P2, charge -3, SMILES NC1=NC=NC2=C1N=CN2[C@@H]1O[C@H](COP(=O)([O-])OP(=O)([O-])[O-])[C@@H](O)[C@H]1O
- beta-D-glucosaminyl-(1->4)-beta-D-glucosamine-6-phosphate (MNXM491941; seedM:cpd23954), C12H25N2O12P, charge 0, SMILES [NH3+][C@H]1[C@H](OC2[C@@H](COP(=O)([O-])[O-])O[C@@H](O)[C@H]([NH3+])[C@H]2O)O[C@H](CO)[C@@H](O)[C@@H]1O
- phosphate (MNXM9; chebi:43474), HO4P, charge -2, SMILES [H]OP(=O)([O-])[O-]
- ATP (MNXM3; chebi:30616), C10H12N5O13P3, charge -4, SMILES NC1=NC=NC2=C1N=CN2[C@@H]1O[C@H](COP(=O)([O-])OP(=O)([O-])OP(=O)([O-])[O-])[C@@H](O)[C@H]1O
- H2O (WATER; mnx:WATER), H2O, charge 0, SMILES [H]O[H]
EC numbers: 3.6.3.18 (Transferred entry: 7.5.2.2)

The same reaction in each source database:
- ModelSEED rxn18546 (ATP phosphohydrolase (disaccharide-importing); 3.6.3.18-RXN.ce.metaexp.CPD-13603_CPD-13603; oligosaccharide-transporting ATPase): H2O [inside] + ATP [inside] + beta-D-glucosaminyl-(1->4)-beta-D-glucosamine-6-phosphate [outside] = ADP [inside] + Phosphate [inside] + H+ [inside] + beta-D-glucosaminyl-(1->4)-beta-D-glucosamine-6-phosphate [inside]
